Curated chemical-gene interactions, Comparative Toxicogenomics Database
Organism: Homo sapiens

The compound results in increased expression of mRNA:
- CYP1A2, CYP2B10 (PMID 15764585)
- NR1I3 (PMID 24675475)

The compound results in increased activity of protein:
- NR1I2 (PMID 23899473)
- NR1I3 (PMID 17962186)

The compound results in decreased activity of protein alternative form:
- NR1I3 (PMID 23899473)

The compound results in increased activity of protein alternative form:
- NR1I3 (PMID 21778469)

The compound results in decreased expression of mRNA:
- UGT2B7 (PMID 21415305)

Interactions in context:
- NCOA6 protein promotes the reaction [the compound results in increased expression of CYP1A2 mRNA] (PMID 15764585)
- [IL6 protein co-treated with HGF protein co-treated with TGFA protein] affects the reaction [the compound results in increased expression of CYP2B1 mRNA] (PMID 27530964)
- NCOA6 protein promotes the reaction [the compound results in increased expression of CYP2B10 mRNA] (PMID 15764585)
- the compound inhibits the reaction [Androstenols inhibits the reaction [NR1I3 protein results in increased expression of CYP2B6 mRNA]] (PMID 10037683)
- the compound promotes the reaction [NCOA6 protein binds to CYP2B6 gene] (PMID 15764585)
- androstan-3-ol inhibits the reaction [the compound promotes the reaction [NCOA6 protein binds to CYP2B6 gene]] (PMID 15764585)
- the compound promotes the reaction [9-cis-retinal promotes the reaction [[RXRA protein binds to NR1I3 protein] which binds to CYP3A4 promoter]] (PMID 19686701)
- the compound promotes the reaction [Alitretinoin promotes the reaction [[RXRA protein binds to NR1I3 protein] which binds to CYP3A4 promoter]] (PMID 19686701)
- the compound promotes the reaction [NCOA6 protein binds to CYP3A4 gene] (PMID 15764585)
- the compound promotes the reaction [[RXRA protein binds to NR1I3 protein] which binds to CYP3A4 promoter] (PMID 19686701)
- 9-cis-retinal promotes the reaction [the compound promotes the reaction [[RXRA protein binds to NR1I3 protein] which binds to CYP3A4 promoter]] (PMID 19686701)
- Alitretinoin promotes the reaction [the compound promotes the reaction [[RXRA protein binds to NR1I3 protein] which binds to CYP3A4 promoter]] (PMID 19686701)
- the compound inhibits the reaction [HNF4A protein results in increased expression of UGT2B7 mRNA] (PMID 21415305)
- [the compound co-treated with Alitretinoin] promotes the reaction [[NR1I3 protein binds to RXRA protein] which binds to NCOA1 protein] (PMID 17223708)
- the compound promotes the reaction [[NR1I3 protein binds to RXRA protein] which binds to NCOA1 protein] (PMID 17223708)
- the compound promotes the reaction [NCOA6 protein binds to and results in increased activity of NR1I3 protein] (PMID 15764585)
- Androstenols inhibits the reaction [the compound results in increased activity of NR1I3 protein] (PMID 17962186)
- NR1I3 affects the reaction [the compound results in decreased expression of UGT2B7 mRNA] (PMID 21415305)
- pirinixic acid inhibits the reaction [the compound results in increased activity of NR1I3 protein] (PMID 17962186)

Effects on cell and tissue processes:
- the compound promotes the reaction [[IL6 protein co-treated with HGF protein co-treated with TGFA protein] results in increased DNA biosynthetic process], in Hepatocytes, Cells, Cultured (PMID 27530964)

Compound: 1,4-bis(2-(3,5-dichloropyridyloxy))benzene (MeSH C028474)
